LHCGR mutation
KEGG variant 3973v1, Homo sapiens
Type: Gain of function
Gene: LHCGR  luteinizing hormone/choriogonadotropin receptor

Variations
* mutations; OmimVar: 152790

Networks
* KISS1-GnRH-LH/FSH-E2 signaling (nt06323)

Diseases
* Precocious puberty (H00937)

References
* Martin MM et al. Testicular seminoma in a patient with a constitutively activating mutation of the luteinizing hormone/chorionic gonadotropin receptor. Eur J Endocrinol 139:101-6 (1998) PMID:9703386
* Kosugi S et al. Characterization of heterogeneous mutations causing constitutive activation of the luteinizing hormone receptor in familial male precocious puberty. Hum Mol Genet 4:183-8 (1995) PMID:7757065
* Yano K et al. A new constitutively activating point mutation in the luteinizing hormone/choriogonadotropin receptor gene in cases of male-limited precocious puberty. J Clin Endocrinol Metab 80:1162-8 (1995) PMID:7714085
* Qiao J and Han B. Diseases caused by mutations in luteinizing hormone/chorionic gonadotropin receptor. Prog Mol Biol Transl Sci 161:69-89 (2019) doi:10.1016/bs.pmbts.2018.09.007
* Narayan P. Genetic Models for the Study of Luteinizing Hormone Receptor Function. Front Endocrinol (Lausanne) 6:152 (2015) doi:10.3389/fendo.2015.00152
* Ulloa-Aguirre A et al. Constitutive activity in gonadotropin receptors. Adv Pharmacol 70:37-80 (2014) doi:10.1016/B978-0-12-417197-8.00002-X
